Reaction: 1,2-Diacyl-sn-glycerol (1-octadecanoyl,2-(9Z)-octadecenoyl, 18:0/18:1(9Z)) (MNXM145575) + 1-hexadecanoyl,2-(11Z)-octadecenoyl-sn-glycerol 3-phosphate (MNXM145834) = Triacylglycerol (18:0/18:1(9Z)/18:1(11Z)) (MNXM728763) + 1-hexadecanoyl-sn-glycerol 3-phosphate (MNXM732966)
Not balanced or not checked.

The same reaction in each source database:
- ModelSEED: 1,2-Diacyl-sn-glycerol (1-octadecanoyl,2-(9Z)-octadecenoyl, 18:0/18:1(9Z)) + 1-hexadecanoyl,2-(11Z)-octadecenoyl-sn-glycerol 3-phosphate = 1-hexadecanoyl-sn-glycerol 3-phosphate + Triacylglycerol (18:0/18:1(9Z)/18:1(11Z))

Names: phospholipid: diacylglycerol acyltransferase (18:1(11Z)); R_PLDAGAT1801819Z18111Z1

Source identifiers: ModelSEED rxn35041
MetaNetX MNXR180800
